Caption: a | The oncogenic function of Notch signalling in T cell acute lymphoblastic leukeamia (T-ALL) is connected with the downmodulation of p53 through increased MDM2 activity. As discussed in the main text, a proposed mechanism, based on experimental and clinical studies–, involves activation of the Pi3K–Akt pathway through Hes family-mediated down-modulation of PTeN expression. b | A positive feedback loop between p53 and NOTcH1 can counteract cervical carcinogenesis. Advanced stages of cervical carcinogenesis are linked to a concomitant upregulation of the human papillomavirus (HPv) e6 oncoprotein and downmodulation of NOTCH1. p53 protein levels and activity are increased by NOTcH1 activation in cervical carcinoma cells through the suppression of activator protein 1 (AP1)-dependent transcription of HPv e6. in turn, NOTCH1 is a direct positive target and is induced by increased p53. c | in ewing’s sarcoma, the EWSR1–friend leukaemia virus integration 1 (FLI1) translocation product (eWs–FLi1) is a negative regulator of Jagged1 (JAG1) expression, with consequent suppression of Notch activity. The Notch pathway in this system positively regulates p53 activity through a mechanism involving transcriptional repression of MDM2 by Hes and Herp family transcriptional repressors.
Paper: Crosstalk of Notch with p53 and p63 in cancer growth control. G. Paolo Dotto. Nat Rev Cancer. 2009 Aug;9(8):587-595. PMC6059364, F3
Pathway figure: Crosstalk of Notch with p53 and p63 in cancer growth control.
